Organism: Homo sapiens
Source: miRTarBase
Content: experimentally tested microRNA to target interactions; genes are those of the organism named

Repressed targets with strong evidence (1):
- NSMF (NMDA receptor synaptonuclear signaling and neuronal migration factor): Luciferase reporter assay, Western blot; PMID 28397307

Weak evidence from HITS-CLIP, PMID 19536157 (7):
- PEX11A (peroxisomal biogenesis factor 11 alpha)
- TXNDC17 (thioredoxin domain containing 17)
- CD44 (CD44 molecule (IN blood group))
- NAA15 (N-alpha-acetyltransferase 15, NatA auxiliary subunit)
- SIGLEC14 (sialic acid binding Ig like lectin 14)
- SLC16A1 (solute carrier family 16 member 1)
- ANKRD46 (ankyrin repeat domain 46)

Weak evidence from HITS-CLIP, PMID 21572407 (2):
CLVS2, PPP1R3D

Weak evidence from HITS-CLIP, PMID 23313552 (8):
NFYA WASL PRKAR1A OGDH VKORC1L1 NANOS1 IER3IP1 SESTD1

Weak evidence from HITS-CLIP, PMID 23824327 (36):
MYLIP ERP44 WDR75 CCBE1 LIMS3 MIEF1 HACE1 MIDEAS POFUT4 HOXD12 KIAA1143 SMPD1 ZNF557 CRLS1 GABRB1 GDPGP1 SYNC USP27X LHX1 LRRC9 KCNK5 DIP2C PLCL1 TNPO2 ARIH1
ETF1 LIMS4 SIX3 NRIP3 CDKN2AIP PKHD1 SNX24 NDUFS1 CEP97 TRIM44 ATF6

Weak evidence from HITS-CLIP, PMID 27418678 (8):
- RAB11FIP4 (RAB11 family interacting protein 4)
- VCAN (versican)
- ZYG11B (zyg-11 family member B, cell cycle regulator)
- DFFA (DNA fragmentation factor subunit alpha)
- ASB16 (ankyrin repeat and SOCS box containing 16)
- MTMR9 (myotubularin related protein 9)
- CADM1 (cell adhesion molecule 1)
- DENND10 (DENN domain containing 10)

Weak evidence from PAR-CLIP, PMID 20371350 (7):
- ACVR2A (activin A receptor type 2A)
- AKT3 (AKT serine/threonine kinase 3)
- GPATCH8 (G-patch domain containing 8)
- NUS1 (NUS1 dehydrodolichyl diphosphate synthase subunit)
- PHF13 (PHD finger protein 13)
- RACGAP1 (Rac GTPase activating protein 1)
- ZNF780A (zinc finger protein 780A)

Weak evidence from PAR-CLIP, PMID 21572407 (13):
ASF1A BTG3 CBX4 ENPP4 FCHO2 HNRNPA0 INTS2 MASTL MRFAP1 PPP6R3 SH3GLB1 SLC25A46 TNFRSF11A

Weak evidence from PAR-CLIP, PMID 22012620 (15):
TIPARP, WASF3, ATXN7L1, LSAMP, MDM2, HES2, RBM48, FKBP9, CLOCK, C2CD5, GALNT7, MBNL1, NAV1, CUX2, HNRNPA2B1

Weak evidence from PAR-CLIP, PMID 22100165 (4):
SPTY2D1, KCNB1, PLAG1, XRRA1

Weak evidence from PAR-CLIP, PMID 22291592 (1):
BCL11B

Weak evidence from PAR-CLIP, PMID 23446348 (16):
- ARID1B (AT-rich interaction domain 1B)
- C1orf21 (chromosome 1 open reading frame 21)
- CTC1 (CST telomere replication complex component 1)
- EPS8 (EGFR pathway substrate 8, signaling adaptor)
- GPCPD1 (glycerophosphocholine phosphodiesterase 1)
- GPR141 (G protein-coupled receptor 141)
- NAA25 (N-alpha-acetyltransferase 25, NatB auxiliary subunit)
- NRBF2 (nuclear receptor binding factor 2)
- PER1 (period circadian regulator 1)
- PMAIP1 (phorbol-12-myristate-13-acetate-induced protein 1)
- RAN (RAN, member RAS oncogene family)
- RSBN1 (round spermatid basic protein 1)
- SCAMP1 (secretory carrier membrane protein 1)
- SEZ6L (seizure related 6 homolog like)
- SHC4 (SHC adaptor protein 4)
- SRSF1 (serine and arginine rich splicing factor 1)

Weak evidence from PAR-CLIP, PMID 23592263 (6):
EIF5AL1, EML4, MLLT10, MYCBP, NUFIP2, RSRC2

Weak evidence from PAR-CLIP, PMID 24398324 (2):
SECISBP2L PLCG1

Weak evidence from PAR-CLIP, PMID 26701625 (1):
CCSER2

Weak evidence from PAR-CLIP, PMID 27292025 (3):
- TMEM33 (transmembrane protein 33)
- MAGEA12 (MAGE family member A12)
- NIPAL3 (NIPA like domain containing 3)

microRNA: hsa-miR-552-5p
